hypothetical protein trans-aconitate methyltransferase (PA2564); also called tam

Organism: Pseudomonas aeruginosa PAO1
Location: Cytoplasmic
Specific function: trans-aconitate 2-methyltransferase activity

Gene Ontology
Function: trans-aconitate 2-methyltransferase activity